MNXR148210: GDP-L-fucose:1,4-beta-D-galactosyl-N-acetyl-D-glucosaminyl-R 3-L-fucosyltransferase

Reaction: GDP (MNXM1103285) + a beta-D-galactosyl-(1->4)-[alpha-L-fucosyl-(1->3)]-N-acetyl-beta-D-glucosaminyl derivative (MNXM733753) = GDP-beta-L-fucose (MNXM1364176) + beta-D-Galactosyl-(1->4)-N-acetyl-beta-D-glucosaminyl-R (MNXM730687)
Not balanced or not checked.
Compounds:
- GDP (MNXM1103285; chebi:58189), C10H12N5O11P2, charge -3, SMILES NC1=NC2=C(N=CN2[C@@H]2O[C@H](COP(=O)([O-])OP(=O)([O-])[O-])[C@@H](O)[C@H]2O)C(=O)N1
- a beta-D-galactosyl-(1->4)-[alpha-L-fucosyl-(1->3)]-N-acetyl-beta-D-glucosaminyl derivative (MNXM733753; chebi:137941), C20H34NO15*, charge 0, SMILES [*]O[C@@H]1O[C@H](CO)[C@@H](O[C@@H]2O[C@H](CO)[C@H](O)[C@H](O)[C@H]2O)[C@H](O[C@@H]2O[C@@H](C)[C@@H](O)[C@@H](O)[C@@H]2O)[C@H]1NC(C)=O
- GDP-beta-L-fucose (MNXM1364176; chebi:57273), C16H23N5O15P2, charge -2, SMILES C[C@@H]1O[C@H](OP(=O)([O-])OP(=O)([O-])OC[C@H]2O[C@@H](N3C=NC4=C3N=C(N)NC4=O)[C@H](O)[C@@H]2O)[C@@H](O)[C@H](O)[C@@H]1O
- beta-D-Galactosyl-(1->4)-N-acetyl-beta-D-glucosaminyl-R (MNXM730687; keggC:C00694), C14H24NO11*, charge 0, SMILES [*]O[C@@H]1O[C@H](CO)[C@@H](O[C@@H]2O[C@H](CO)[C@H](O)[C@H](O)[C@H]2O)[C@H](O)[C@H]1NC(C)=O
EC numbers: 2.4.1.152 (4-galactosyl-N-acetylglucosaminide 3-alpha-L-fucosyltransferase)

The same reaction in each source database:
- KEGG R03519 (GDP-L-fucose:1,4-beta-D-galactosyl-N-acetyl-D-glucosaminyl-R 3-L-fucosyltransferase): GDP-L-fucose + beta-D-Galactosyl-(1->4)-N-acetyl-beta-D-glucosaminyl-R <=> GDP + beta-D-Galactosyl-(1->4)-[alpha-L-fucosyl-(1->3)]-N-acetyl-D-glucosaminyl-R
